Pathway figure: Metabolic pathways in breast cancer cells
Paper: The Metabolic Mechanisms of Breast Cancer Metastasis. Lingling Wang, et al. Front Oncol. 2020;10:602416. PMC7817624, F1
Text mining of the figure suggests these Homo sapiens genes: HIF1A, MYC, PKM, LDHA, MTOR, FASN, ACLY, GLS, SLC1A5

Caption: Metabolic pathways in breast cancer cells. Breast cancer cells enhance metabolism of glucose, amino acid lipid by regulating multiple metabolic pathways. Breast tumor cells mainly use aerobic glycolysis to produce ATP and utilize the pentose phosphate pathway to produce macromolecules such as NADPH. Wild-type and mutant P53 have contrary effects in monitoring fatty acid metabolism. Hypoxia, acidosis and ROS are regarded as important events which influence multiple metabolic pathways.
